Protein: Abcc2 (ATP binding cassette subfamily C member 2)
Organism: Rattus norvegicus
Source: PhosphoSitePlus regulatory sites
Protein type: Membrane protein, integral; Membrane protein, multi-pass; Transporter; Transporter, ABC family
UniProt: Q63120

Modified sites with a known effect (1):
- K949 sumoylation: VEGQKLIkKEFVETG | function: protein stabilization | note: siRNA of UBC9 reduces ABCC2 protein expression by 30% | PMID 19074644
